Organism: Homo sapiens
Specific function: Regulates ADAM17 protease, a sheddase of the epidermal growth factor (EGF) receptor ligands and TNF, thereby plays a role in sleep, cell survival, proliferation, migration and inflammation. Does not exhibit any protease activity on its own.
Domains: Rhomboid (PF01694), Rhomboid_SP (PF12595)

## Associated metabolites
Epidermal growth factor

## Gene Ontology
Biological process: protein transport; regulation of proteasomal protein catabolic process; cell migration; regulation of protein secretion; negative regulation of protein secretion; regulation of epidermal growth factor receptor signaling pathway; cell proliferation; proteolysis
Cellular component: endoplasmic reticulum membrane; Golgi membrane; integral to membrane
Molecular function: growth factor binding

## References
PMID 14702039, PMID 15489334, PMID 15616553, PMID 11157797, PMID 16728641, PMID 8318735, PMID 23186163, PMID 29897333, PMID 29897336, PMID 15965977, PMID 18524845, PMID 18832597, PMID 21439629

Protein: Inactive rhomboid protein 1 (gene RHBDF1, UniProt Q96CC6, HMDBP13433); also called iRhom1, Epidermal growth factor receptor-related protein, Rhomboid 5 homolog 1, Rhomboid family member 1, p100hRho